T cell signaling, activation and antigen recognition
Immunotherapy in gastrointestinal cancers. Patrick Grierson, et al. J Gastrointest Oncol. 2017 Jun;8(3):474-484. PMC5506270, Figure 1

T cell signaling, activation and antigen recognition. T cell activation or inhibition is influenced by a dynamic interplay between co-stimulatory or co-inhibitory signals between APCs and T cells. Inhibition of the inhibitory PD-1/PD-L1/PD-L2 pathway, and the inhibitory CTLA-4 pathway, are currently possible with available therapeutics. APCs, antigen presenting cells; PD-1, programmed death-1; PD-L1/PD-L2, program death ligand-1 and 2; CTLA-4, cytotoxic T lymphocyte antigen-4.

Text mining of the figure suggests these Homo sapiens genes: CD28, CD4, APC
